Organism: Nitrobacter winogradskyi (strain ATCC 25391 / DSM 10237 / CIP 104748 / NCIMB 11846 / Nb-255)

Sub-pathway: riboflavin from 2-hydroxy-3-oxobutyl phosphate and 5-amino-6-(D-ribitylamino)uracil
Step 1 of 2: 6,7-dimethyl-8-ribityllumazine synthase, gene ribH (Nwi_1723), UniProt Q3SRV7, EC 2.5.1.78
  (2S)-2-hydroxy-3-oxobutyl phosphate + 5-amino-6-(D-ribitylamino)uracil = 6,7-dimethyl-8-(1-D-ribityl)lumazine + phosphate + 2 H2O + H(+) [RHEA:26152]
  Function: Catalyzes the formation of 6,7-dimethyl-8-ribityllumazine by condensation of 5-amino-6-(D-ribitylamino)uracil with 3,4-dihydroxy-2-butanone 4-phosphate. This is the penultimate step in the biosynthesis of riboflavin.
  Evidence for the pathway: by sequence model

Pathway: riboflavin biosynthesis (cofactor biosynthesis) in Nitrobacter winogradskyi (strain ATCC 25391 / DSM 10237 / CIP 104748 / NCIMB 11846 / Nb-255).
